Variant: SLC1A2 gain-of-function mutation
KEGG variant 6506v1, Homo sapiens
Type: Gain of function
Gene: SLC1A2  excitatory amino acid transporter 2 isoform 1

[Variations]
mutations; OmimVar: 600300

[Networks]
Neuroactive ligand signaling (nt06544)

[Diseases]
Early infantile epileptic encephalopathy (H00606)
Early myoclonic encephalopathy (H01819)

[References]
Guella I et al. De Novo Mutations in YWHAG Cause Early-Onset Epilepsy. Am J Hum Genet 101:300-310 (2017) PMID:28777935
Kovermann P et al. Mutations associated with epileptic encephalopathy modify EAAT2 anion channel function. Epilepsia 63:388-401 (2022) PMID:34961934
